Candidate Homo sapiens genes, from OCR of the figure and alias matching: INS, F2, GAL, DOCK1, APC, RHO, ABI2, PXN, VCL, GSN

Caption: Signaling pathway of regulation of actin cytoskeleton. Red-color-labeled boxes show down-regulated genes. Blue-color-labeled boxes indicate up-regulated genes. Purple-color-labeled boxes contain both up- and down-regulated genes.
Paper: Exploration of molecular pathways mediating electric field-directed Schwann cell migration by RNA-Seq. Li Yao, et al. J Cell Physiol. ;230(7):1515-1524. PMC4532404, Figure 8
Pathway figure: Signaling pathway of regulation of actin cytoskeleton
